Automatic matches of the figure's words to Homo sapiens gene names (unchecked): SLC3A2, SLC7A11, GSS, GPX4, GSR

Caption: System Xc−/GPX4 axis mechanism. a.Synthesis of Glutathione: In the system Xc−, the imported cystine is reduced to cysteine by thioredoxin reductase (TrxR1) inside the cell. Subsequently, cysteine binds with glutamate (Glu) under the catalysis of glutamate cysteine ligase (GCL) to form gamma-glutamylcysteine (γ-GC). Gamma GC then binds to glycine (Gly) under the action of glutathione synthase (GSS), ultimately synthesizing glutathione (GSH). In addition to the System Xc− pathway, the transsulfuration pathway is also one of the sources of intracellular GSH. b.GSH regeneration and GPX4 mediated antioxidant defense: In this reaction, GSH is oxidized to glutathione disulfide (GSSG). Glutathione reductase (GSR) relies on NAD(P)H to reduce GSSG back to GSH, thereby maintaining cellular redox balance and ensuring the sustained function of GPX4. c. Occurrence and inhibition of ferroptosis: Ferrous ions (Fe2⁺) catalyze the production of large amounts of phospholipid hydroperoxides (PL-OOH) via the Fenton reaction, triggering uncontrolled lipid peroxidation and ultimately leading to ferroptosis. In contrast, the GPX4-GSH axis plays a critical role in inhibiting ferroptosis by neutralizing PL-OOH. Created with BioRender.com
Paper: Endothelial ferroptosis: a novel mechanism and therapeutic target in diabetic microvascular complications. Zhongyin Xie, et al. Mol Med. 2026;32(NA). PMC13088494, F4
Pathway figure: System Xc−/GPX4 axis mechanism
